Candidate Homo sapiens genes, from OCR of the figure and alias matching: MAPK1, AKT2, NFKB1, RELA, REL, RELB, MAPK3, AKT3, TGFB3, MAPK8, AKT1, NFKB2, TGFB2, SMAD2, MAPK10, TGFB1, MAPK9

Caption: A signalling model for the induction of non-targeted responses in the out of field lung tissues after lower abdomen irradiation. Lower abdomen irradiation induces TGF-β ligands and receptors in non-targeted lung tissues but not released forms in the blood. TGF-β in stromal regions binds to its corresponding receptors on bronchial epithelial cells and activates a range of signalling pathways involving ERK, JNK, AKT, NFκB and Smad2, which lead to the upregulation of COX-2 in non-targeted lung tissues. COX-2 further induces prostaglandin production, oxidative DNA damage and mutagenesis in the non-targeted lung tissues.
Paper: Radiation-induced non-targeted response in vivo: role of the TGFβ-TGFBR1-COX-2 signalling pathway. Y Chai, et al. Br J Cancer. 2013 Mar 19;108(5):1106-1112. PMC3619070, F6
Pathway figure: Non-targeted responses in the out of field lung tissues after lower abdomen irradiation
